Ptprv (MGI:MGI:108027)
GO-CAM causal activity model. Organism: Mus musculus.

Annotated activities:
- Ptprv acts causally upstream of or within negative regulation of insulin secretion [mutant phenotype: PMID 17693256]
- Ptprv acts causally upstream of or within protein carboxylation [mutant phenotype: PMID 17693256]
- Ptprv acts causally upstream of or within pancreas development [mutant phenotype: PMID 17693256]
- Ptprv acts causally upstream of or within glucose homeostasis [mutant phenotype: PMID 17693256]
- Ptprv acts causally upstream of or within negative regulation of cell population proliferation [genetic interaction: PMID 16107883]
- Ptprv acts causally upstream of or within type B pancreatic cell proliferation [mutant phenotype: PMID 17693256]
- Ptprv acts causally upstream of or within DNA damage response, signal transduction by p53 class mediator (occurs in fibroblast) [genetic interaction: PMID 16107883]
- Ptprv acts causally upstream of or within cellular response to insulin stimulus [mutant phenotype: PMID 17693256]
- Ptprv acts causally upstream of or within not intrinsic apoptotic signaling pathway by p53 class mediator (occurs in fibroblast) [genetic interaction: PMID 16107883]
- Ptprv acts causally upstream of or within mitotic G1 DNA damage checkpoint signaling (occurs in fibroblast) [mutant phenotype: PMID 16107883]
- Ptprv acts causally upstream of or within lipid catabolic process (occurs in adipocyte) [mutant phenotype: PMID 17693256]